PLDs-mediated integration of signaling networks
Phospholipase D: emerging therapeutic targets in signaling, metabolism, and immune-oncology. Lin Tang, et al. Cell Commun Signal. 2026;24(NA). PMC12837048, F2

PLDs-mediated integration of signaling networks. PLD1/2 are involved in the metabolism of PIP2 on the cell membrane and activate the downstream signal transduction IP3 and DAG. IP3 regulates the release of calcium ions and triggers the intracellular signal cascade. DAG participates in the activation of PKC and regulates the physiological response of cells. PLD1 can enhance Wnt/beta-catenin signaling associated with cell transformation. PLD1 activates NF-κB signaling via p65/RELA phosphorylation-driven nuclear import. The PA derived from PLD1 promotes tumor proliferation, migration, invasion, and EMT by activating H-Ras and ERK1/2. PLD2 regulates myocardial inflammation and pyroptosis through the NLRP3/caspase 1/GSDMD pathway. PLD3 and PLD4 regulate lysosomal homeostasis through exonuclease activity and participate in Toll-like signaling pathway, assisting TLR7 to recognize RNA (PLD3) and negatively regulating TLR9 to recognize DNA (PLD4)

Automatic matches of the figure's words to Homo sapiens gene names (unchecked): PLD1, LRP6, LRP5, PLD2, NLRP3, GSK3B, APC, CTNNB1, HRAS, PLD4, PLD3, TLR7, TLR9, RELA, GSDMD
